Pathway: IMP biosynthesis via de novo pathway
Organism: Listeria monocytogenes serotype 4b (strain CLIP80459)

Class: Purine metabolism

Sub-pathway: 5-amino-1-(5-phospho-D-ribosyl)imidazole from N(2)-formyl-N(1)-(5-phospho-D-ribosyl)glycinamide
Step 1 of 2: Phosphoribosylformylglycinamidine synthase subunit PurL, gene purL (Lm4b_01783), UniProt C1KW68, EC 6.3.5.3
  N(2)-formyl-N(1)-(5-phospho-beta-D-ribosyl)glycinamide + L-glutamine + ATP + H2O = 2-formamido-N(1)-(5-O-phospho-beta-D-ribosyl)acetamidine + L-glutamate + ADP + phosphate + H(+) [RHEA:17129]
  Location: Cytoplasm
  Evidence for the pathway: by sequence model
Step 1 of 2: Phosphoribosylformylglycinamidine synthase subunit PurQ, gene purQ (Lm4b_01784), UniProt C1KW69, EC 6.3.5.3, 3.5.1.2
  N(2)-formyl-N(1)-(5-phospho-beta-D-ribosyl)glycinamide + L-glutamine + ATP + H2O = 2-formamido-N(1)-(5-O-phospho-beta-D-ribosyl)acetamidine + L-glutamate + ADP + phosphate + H(+) [RHEA:17129]
  L-glutamine + H2O = L-glutamate + NH4(+) [RHEA:15889]
  Location: Cytoplasm
  Evidence for the pathway: by sequence model
Step 2 of 2: Phosphoribosylformylglycinamidine cyclo-ligase, gene purM (Lm4b_01781), UniProt C1KW66, EC 6.3.3.1
  2-formamido-N(1)-(5-O-phospho-beta-D-ribosyl)acetamidine + ATP = 5-amino-1-(5-phospho-beta-D-ribosyl)imidazole + ADP + phosphate + H(+) [RHEA:23032]
  Location: Cytoplasm
  Evidence for the pathway: by sequence model

Sub-pathway: 5-amino-1-(5-phospho-D-ribosyl)imidazole-4-carboxamide from 5-amino-1-(5-phospho-D-ribosyl)imidazole-4-carboxylate
Step 1 of 2: Phosphoribosylaminoimidazole-succinocarboxamide synthase, gene purC (Lm4b_01786), UniProt C1KW71, EC 6.3.2.6
  5-amino-1-(5-phospho-D-ribosyl)imidazole-4-carboxylate + L-aspartate + ATP = (2S)-2-[5-amino-1-(5-phospho-beta-D-ribosyl)imidazole-4-carboxamido]succinate + ADP + phosphate + 2 H(+) [RHEA:22628]
  Evidence for the pathway: by sequence model

Sub-pathway: 5-formamido-1-(5-phospho-D-ribosyl)imidazole-4-carboxamide from 5-amino-1-(5-phospho-D-ribosyl)imidazole-4-carboxamide (10-formyl THF route)
Step 1 of 1: Bifunctional purine biosynthesis protein PurH, gene purH (Lm4b_01779), UniProt C1KW64, EC 2.1.2.3, 3.5.4.10
  (6R)-10-formyltetrahydrofolate + 5-amino-1-(5-phospho-beta-D-ribosyl)imidazole-4-carboxamide = 5-formamido-1-(5-phospho-D-ribosyl)imidazole-4-carboxamide + (6S)-5,6,7,8-tetrahydrofolate [RHEA:22192]
  IMP + H2O = 5-formamido-1-(5-phospho-D-ribosyl)imidazole-4-carboxamide [RHEA:18445]
  Evidence for the pathway: by sequence model

Sub-pathway: IMP from 5-formamido-1-(5-phospho-D-ribosyl)imidazole-4-carboxamide
Step 1 of 1: Bifunctional purine biosynthesis protein PurH, gene purH (Lm4b_01779), UniProt C1KW64, EC 2.1.2.3, 3.5.4.10
  (6R)-10-formyltetrahydrofolate + 5-amino-1-(5-phospho-beta-D-ribosyl)imidazole-4-carboxamide = 5-formamido-1-(5-phospho-D-ribosyl)imidazole-4-carboxamide + (6S)-5,6,7,8-tetrahydrofolate [RHEA:22192]
  IMP + H2O = 5-formamido-1-(5-phospho-D-ribosyl)imidazole-4-carboxamide [RHEA:18445]
  Evidence for the pathway: by sequence model
